Caption: Chemical structures of compounds 1–25.
Paper: β-Carboline Alkaloids From the Deep-Sea Fungus Trichoderma sp. MCCC 3A01244 as a New Type of Anti-pulmonary Fibrosis Agent That Inhibits TGF-β/Smad Signaling Pathway. Meng-Jiao Hao, et al. Front Microbiol. 2022;13:947226. PMC9366743, F1
Pathway figure: Beta-Carboline Alkaloids From the Deep-Sea Fungus Trichoderma sp. MCCC 3A01244 as a New Type of Anti-pulmonary Fibrosis Agent That Inhibits TGFB/Smad Signaling Pathway
